E4f1 (MGI:MGI:109530)
Organism: Mus musculus
Type: Gene Ontology causal activity model

Annotated activities:
- E4f1 has DNA binding [PMID 15226446]
- E4f1 acts causally upstream of or within regulation of DNA-templated transcription [PMID 15226446]
- E4f1 acts causally upstream of or within DNA replication [PMID 15226446]
- E4f1 acts causally upstream of or within positive regulation of transcription by RNA polymerase II [PMID 12198120]
- E4f1 acts causally upstream of or within regulation of mitotic cell cycle, embryonic [PMID 15226446]
- E4f1 acts causally upstream of or within embryo development (results in development of embryo) [PMID 15226446]
- E4f1 has protein binding; input Ndn [PMID 12198120]
Other statements:
- E4f1 (located in nucleus) [PMID 15226446]
- E4f1 (located in spindle) [PMID 15226446]